One subsystem of iYS1720, a genome-scale metabolic model of Salmonella pan-reactome: 20 reactions and 14 genes.

1. Murein polymerizing transglycosylase
   2 Undecaprenyl-diphospho-N-acetylmuramoyl-(N-acetylglucosamine)-L-ala-D-glu-meso-2,6-diaminopimeloyl-D-ala-D-ala [cytosol] -> 2 H+ [cytosol] + Two linked disacharide pentapeptide murein units (uncrosslinked, middle of chain) [periplasm] + 2 Undecaprenyl diphosphate [cytosol]
   Genes: PbpC [STM2531] or MrcB [STM0190] or MrcA [STM3493]
   MetaNetX MNXR143249

2. Murein crosslinking transpeptidase 1A:(A2pm->D-ala) (periplasm)
   Two linked disacharide pentapeptide murein units (uncrosslinked, middle of chain) -> D-Alanine + Two disacharide linked murein units, pentapeptide crosslinked tetrapeptide (A2pm->D-ala) (middle of chain)  (periplasm)
   Genes: FtsI [STM0122] or MrdA [STM0640] or MrcB [STM0190] or MrcA [STM3493]
   MetaNetX MNXR101426

3. Murein D,D-carboxypeptidase (murein5px4p) (periplasm), EC 3.4.16.4
   H2O + Two disacharide linked murein units, pentapeptide crosslinked tetrapeptide (A2pm->D-ala) (middle of chain) -> D-Alanine + Two disacharide linked murein units, tetrapeptide corsslinked tetrapeptide (A2pm->D-ala) (middle of chain)  (periplasm)
   Genes: DacA [STM0637] or DacB [STM3300] or DacC [STM0863] or DacD [STM2062]
   MetaNetX MNXR143206

4. Murein L,D-carboxypeptidase (murein5px4p) (periplasm), EC 3.4.17.13
   H2O + Two disacharide linked murein units, pentapeptide crosslinked tetrapeptide (A2pm->D-ala) (middle of chain) -> D-Alanyl-D-alanine + Two disacharide linked murein units, tripeptide crosslinked tetrapeptide (A2pm->D-ala) (middle of chain)  (periplasm)
   MetaNetX MNXR143237

5. Murein crosslinking transpeptidase 1B:(A2pm->A2pm) (periplasm)
   Two linked disacharide pentapeptide murein units (uncrosslinked, middle of chain) -> D-Alanyl-D-alanine + Two disacharide linked murein units, pentapeptide corsslinked tripeptide (A2pm->A2pm) (middle of chain)  (periplasm)
   Genes: MrcB [STM0190] or MrcA [STM3493]
   MetaNetX MNXR143204

6. Murein L,D-carboxypeptidase (murein5px3p) (periplasm), EC 3.4.17.13
   H2O + Two disacharide linked murein units, pentapeptide corsslinked tripeptide (A2pm->A2pm) (middle of chain) -> D-Alanyl-D-alanine + Two disacharide linked murein units, tripeptide crosslinked tripeptide (A2pm->A2pm) (middle of chain)  (periplasm)
   MetaNetX MNXR143241

7. Murein D,D-carboxypeptidase (murein5p5p) (periplasm), EC 3.4.16.4
   H2O + Two linked disacharide pentapeptide murein units (uncrosslinked, middle of chain) -> D-Alanine + Two linked disacharide pentapeptide and tetrapeptide murein units (uncrosslinked, middle of chain)  (periplasm)
   Genes: DacA [STM0637] or DacB [STM3300] or DacC [STM0863] or DacD [STM2062]
   MetaNetX MNXR101431

8. Murein D,D-carboxypeptidase (murein5p4p) (periplasm), EC 3.4.16.4
   H2O + Two linked disacharide pentapeptide and tetrapeptide murein units (uncrosslinked, middle of chain) -> D-Alanine + Two linked disacharide tetrapeptide murein units (uncrosslinked, middle of chain)  (periplasm)
   Genes: DacA [STM0637] or DacB [STM3300] or DacC [STM0863] or DacD [STM2062]
   MetaNetX MNXR143208

9. Murein L,D-carboxypeptidase (murein4p4p) (periplasm), EC 3.4.17.13
   H2O + Two linked disacharide tetrapeptide murein units (uncrosslinked, middle of chain) -> D-Alanine + Two linked disacharide tetrapeptide and tripeptide murein units (uncrosslinked, middle of chain)  (periplasm)
   MetaNetX MNXR143238

10. Murein L,D-carboxypeptidase (murein4p3p) (periplasm), EC 3.4.17.13
   H2O + Two linked disacharide tetrapeptide and tripeptide murein units (uncrosslinked, middle of chain) -> D-Alanine + Two linked disacharide tripeptide murein units (uncrosslinked, middle of chain)  (periplasm)
   MetaNetX MNXR143240

11. Murein L,D-carboxypeptidase (murein5p5p) (periplasm), EC 3.4.17.13
   H2O + Two linked disacharide pentapeptide murein units (uncrosslinked, middle of chain) -> D-Alanyl-D-alanine + Two linked disacharide pentapeptide and tripeptide murein units (uncrosslinked, middle of chain)  (periplasm)
   MetaNetX MNXR143239

12. Murein D,D-carboxypeptidase (murein5p3p) (periplasm), EC 3.4.16.4
   H2O + Two linked disacharide pentapeptide and tripeptide murein units (uncrosslinked, middle of chain) -> D-Alanine + Two linked disacharide tetrapeptide and tripeptide murein units (uncrosslinked, middle of chain)  (periplasm)
   Genes: DacA [STM0637] or DacB [STM3300] or DacC [STM0863] or DacD [STM2062]
   MetaNetX MNXR143209

13. Murein polymerizing transglycosylase 2 (three linked units)
   Two linked disacharide pentapeptide murein units (uncrosslinked, middle of chain) [periplasm] + Undecaprenyl-diphospho-N-acetylmuramoyl-(N-acetylglucosamine)-L-ala-D-glu-meso-2,6-diaminopimeloyl-D-ala-D-ala [cytosol] -> H+ [cytosol] + Three linked disacharide pentapeptide murein units (uncrosslinked, middle of chain) [periplasm] + Undecaprenyl diphosphate [cytosol]
   Genes: MrcB [STM0190] or PbpC [STM2531] or MrcA [STM3493]
   MetaNetX MNXR143250

14. Murein crosslinking transpeptidase 1A:(A2pm->D-ala) (periplasm)
   Three linked disacharide pentapeptide murein units (uncrosslinked, middle of chain) -> 2 D-Alanine + Three disacharide linked murein units (pentapeptide crosslinked tetrapeptide (A2pm->D-ala) tetrapeptide corsslinked tetrapeptide (A2pm->D-ala)) (middle of chain)  (periplasm)
   Genes: FtsI [STM0122] or MrdA [STM0640] or MrcA [STM3493] or MrcB [STM0190]
   MetaNetX MNXR143205

15. Murein D,D-carboxypeptidase (murein5px4px4p) (periplasm), EC 3.4.16.4
   H2O + Three disacharide linked murein units (pentapeptide crosslinked tetrapeptide (A2pm->D-ala) tetrapeptide corsslinked tetrapeptide (A2pm->D-ala)) (middle of chain) -> D-Alanine + Three disacharide linked murein units (tetrapeptide crosslinked tetrapeptide (A2pm->D-ala) & tetrapeptide corsslinked tetrapeptide (A2pm->D-ala)) (middle of chain)  (periplasm)
   Genes: DacA [STM0637] or DacB [STM3300] or DacC [STM0863] or DacD [STM2062]
   MetaNetX MNXR143207

16. L,D-transpeptidase
   Lipoprotein + Two linked disacharide pentapeptide murein units (uncrosslinked, middle of chain) -> D-Alanine + Braun lipoprotein conjugated with murein  (periplasm)
   Genes: YbiS [STM0837] or YcfS [STM1215] or YnhG [STM1375]
   MetaNetX MNXR101767

17. Glyceryl Transferase - murein
   Phosphatidylglycerol (dihexadecanoyl, n-C16:0) + Braun prolipoprotein -> 2-Acyl-sn-glycero-3-phosphoglycerol (n-C16:0) + Glyceryl Braun prolipoprotein  (cytosol)
   Genes: Lgt [STM3002]
   MetaNetX MNXR103194

18. O-acyl Transferase - murein
   Glyceryl Braun prolipoprotein + Phosphatidylethanolamine (dihexadecanoyl, n-C16:0) -> 2-Acyl-sn-glycero-3-phosphoethanolamine (n-C16:0) + Diglyceride Braun prolipoprotein  (cytosol)
   MetaNetX MNXR103195

19. Lpp signal peptidase - murein
   Diglyceride Braun prolipoprotein [cytosol] + H2O [cytosol] -> Braun apolipoprotein [periplasm] + Braun lipoprotein signal peptide [periplasm]
   Genes: LspA [STM0047]
   MetaNetX MNXR95890

20. O-acyl Transferase - murein
   Glyceryl Braun prolipoprotein + Phosphatidylglycerol (dihexadecanoyl, n-C16:0) -> 2-Acyl-sn-glycero-3-phosphoglycerol (n-C16:0) + Diglyceride Braun prolipoprotein  (cytosol)
   MetaNetX MNXR103196

Genes: FtsI, MrdA, MrcB, MrcA, DacA, DacB, DacC, DacD, PbpC, YbiS, YcfS, YnhG, LspA, Lgt

Subsystem: Murein Biosynthesis